Pathway: tetrahydrofolate interconversion
Organism: Yersinia pseudotuberculosis serotype O:3 (strain YPIII)

Class: One-carbon metabolism

Member: Bifunctional protein FolD, gene folD (YPK_3150), UniProt B1JHI9, EC 1.5.1.5, 3.5.4.9
  (6R)-5,10-methylene-5,6,7,8-tetrahydrofolate + NADP(+) = (6R)-5,10-methenyltetrahydrofolate + NADPH [RHEA:22812]
  (6R)-5,10-methenyltetrahydrofolate + H2O = (6R)-10-formyltetrahydrofolate + H(+) [RHEA:23700]
  Function: Catalyzes the oxidation of 5,10-methylenetetrahydrofolate to 5,10-methenyltetrahydrofolate and then the hydrolysis of 5,10-methenyltetrahydrofolate to 10-formyltetrahydrofolate.
  Evidence for the pathway: by sequence model
Member: Serine hydroxymethyltransferase, gene glyA (YPK_1265), UniProt B1JRX7, EC 2.1.2.1
  (6R)-5,10-methylene-5,6,7,8-tetrahydrofolate + glycine + H2O = (6S)-5,6,7,8-tetrahydrofolate + L-serine [RHEA:15481]
  Cofactors: pyridoxal 5'-phosphate
  Location: Cytoplasm
  Function: Catalyzes the reversible interconversion of serine and glycine with tetrahydrofolate (THF) serving as the one-carbon carrier. This reaction serves as the major source of one-carbon groups required for the biosynthesis of purines, thymidylate, methionine, and other important biomolecules. Also exhibits THF-independent aldolase activity toward beta-hydroxyamino acids, producing glycine and aldehydes, via a retro-aldol mechanism.
  Evidence for the pathway: by sequence model
